An enzyme

Reaction:
* geranial + H2O + NAD+ = geranate + NADH + H+

Reactions in KEGG:
* Geranial + NAD+ + H2O <=> Geranic acid + NADH + H+ (R08086)

Substrates:
* geranial; H2O; NAD+

Products:
* geranate; NADH; H+

Pathways:
* Pinene, camphor and geraniol degradation (map00907)
* Microbial metabolism in diverse environments (map01120)

The enzyme described above: geranial dehydrogenase
EC 1.2.1.86
Class: Oxidoreductases > Acting on the aldehyde or oxo group of donors > With NAD+ or NADP+ as acceptor
Systematic name: geranial:NAD+ oxidoreductase
Also called: GaDH; geoB (gene name)

Comment:
* Does not act on neral.

Orthologs:
* geranial dehydrogenase (geoB, K17832)

History:
* EC 1.2.1.86 created 2012

References:
* Wolken WA and van der Werf MJ. Geraniol biotransformation-pathway in spores of Penicillium digitatum. Appl Microbiol Biotechnol 57:731-7 (2001) PMID:11778886
* Luddeke F et al. Geraniol and geranial dehydrogenases induced in anaerobic monoterpene degradation by Castellaniella defragrans. Appl Environ Microbiol 78:2128-36 (2012) PMID:22286981
